Fatty Acid-binding Protein, aP2, Coordinates Macrophage Cholesterol Trafficking and Inflammatory Activity
The Fatty Acid-binding Protein, aP2, Coordinates Macrophage Cholesterol Trafficking and Inflammatory Activity. Liza Makowski, et al. J Biol Chem. ;280(13):12888-12895. PMC3493120, F6

A hypothetical model of the role of aP2 in macrophages is depicted. In the presence of aP2 (left panel), the availability of fatty acids (FA) or other bioactive lipid mediators is restricted, hence fatty acids are unable to interact with targets such as PPARγ and components of the IKK-NF-κB pathway. As such, aP2 may act to control signaling through these pathways. In the absence of aP2 (right panel), increased availability of FA inhibits the NF-κB pathway, resulting in the blockade of inflammatory responses, and enhances PPARγ activity, resulting in accelerated cholesterol trafficking. Although the identity of the key aP2 ligands and the specific mechanisms of action remain to be determined, this model suggests that aP2 may coordinately control macrophage signaling pathways that contribute to the pathogenesis of metabolic syndrome and atherosclerosis.

Possible Homo sapiens genes, matched automatically to the figure's text: RELB, NFKB1, RELA, RXRB, PPARD, PPARA, IKBKB, REL, TFAP2A, RXRA, PPARG, NFKB2, CHUK, IKBKG, CD36, RXRG, NR1H3
